Candidate Homo sapiens genes, from OCR of the figure and alias matching: CDH1, EGFR, GRM3, ATG5, ACSS2, TWIST1, NUPR1, MTOR, NFYA, XPA, PARP1

Caption: The possible interaction of Cd-stimulated signaling pathways in BC. The figure shows various signaling pathways that enhance cancer cell proliferation and metastasis: Extracellular signal-regulated kinase (ERK)/Jun N-terminal kinase (JNK)/P38 Mitogen-Activated Protein Kinases (p38MAPK), Phosphoinositide 3-kinase (PI3K)/AKT serine/threonine kinase (AKT)/mammalian target of rapamycin (mTOR), Nuclear factor kappa B (NF-κB), and Wnt signaling pathways
Paper: Multi-Targeted Mechanisms of Phytochemicals in Mitigating Cadmium-Induced Breast Cancer. Fidara F. Fidudusola, et al. Medicines (Basel). 2026 Jun;13(2). PMC13108152, F2
Pathway figure: Possible interaction of Cd-stimulated signaling pathways in BC
